Causal activity model. Organism: Homo sapiens.

1. NMDA glutamate receptor activity, enabled by GRIN1 [direct assay: PMID 26875626, PMID 9489750]
   occurs in: postsynaptic membrane (part of neuron) [GO_REF:0000024]
   part of: monoatomic cation transmembrane transport (part of regulation of synaptic plasticity) [PMID 26875626, PMID 9489750]
   small-molecule activator (+): glycine
   directly positively regulates (+) step 3 (NMDA selective glutamate receptor complex NMDA glutamate receptor activity) [direct assay: PMID 36959261]

2. NMDA glutamate receptor activity, enabled by GRIN2D [direct assay: PMID 26875626, PMID 9489750]
   occurs in: postsynaptic membrane (part of neuron) [GO_REF:0000024]
   part of: monoatomic cation transmembrane transport (part of regulation of synaptic plasticity) [PMID 26875626, PMID 9489750]
   small-molecule activator (+): L-glutamate(1-)
   directly positively regulates (+) step 3 (NMDA selective glutamate receptor complex NMDA glutamate receptor activity) [direct assay: PMID 36959261]

3. NMDA glutamate receptor activity, enabled by NMDA selective glutamate receptor complex (made of GRIN1, GRIN2C) [direct assay: PMID 26875626, PMID 9489750]
   sodium(1+) + calcium(2+) => sodium(1+) + calcium(2+) [PMID 26875626, PMID 9489750]
   occurs in: postsynaptic membrane (part of neuron) [GO_REF:0000024]
   part of: monoatomic cation transmembrane transport (part of regulation of synaptic plasticity) [PMID 26875626, PMID 9489750]

Gene products: GRIN1, GRIN2C, GRIN2D

Model: NMDA glutamate receptor activity co-activated by glycine and involving GRIN1 and GRIN2D (Human)